Organism: Homo sapiens

Steps (the source gives no order):

Reaction 1: Binding
Participants: STAT1, STAT5A
PMID: 10358045

Reaction 2: Binding
Participants: GRB2, KIT
Compartment: cytoplasm
PMID: 10377264, 8647802, 7520444

Reaction 3: Binding
Participants: BTK, TNFRSF10A
Compartment: cytoplasm
PMID: 15007095

Reaction 4: Binding
Participants: KIT
Compartment: plasma membrane
PMID: 16470226

Reaction 5: Binding
Participants: KIT, SOCS6
Compartment: cytoplasm
PMID: 14707129

Reaction 6: Transport
Reaction: DOK1 [cytoplasm] → DOK1 [plasma membrane]
PMID: 11825908

Reaction 7: Binding
Participants: STAT5B, STAT5A
Compartment: cytoplasm
PMID: 10358045

Reaction 8: Binding
Participants: CBLB, KIT
Compartment: cytoplasm
PMID: 15315962

Reaction 9: Binding
Participants: KIT, SH3KBP1:CBLB
Compartment: cytoplasm
Where:
  SH3KBP1:CBLB = complex of SH3KBP1, CBLB
PMID: 12177062

Reaction 10: Binding
Participants: KITLG
Compartment: extracellular region
PMID: 16483568

Reaction 11: Binding
Participants: KIT, PIK3R1:PIK3R2
Compartment: cytoplasm
Where:
  PIK3R1:PIK3R2 = complex of PIK3R1, PIK3R2
PMID: 7509796

Reaction 12: Binding
Participants: KIT, SPRED1
PMID: 11493923, 12646235

Reaction 13: Binding
Participants: PIK3CA, KIT
Compartment: cytoplasm
PMID: 7520444

Reaction 14: Binding
Participants: WAS, ACTR2:WIPF1
Where:
  ACTR2:WIPF1 = complex of ACTR2, WIPF1
PMID: 19643989

Reaction 15: Binding
Participants: PLCG1, JAK3:KIT
Compartment: cytoplasm
Where:
  JAK3:KIT = complex of JAK3, KIT
PMID: 17554063

Reaction 16: Binding
Participants: LYN, KIT
Compartment: cytoplasm
PMID: 9341198

Reaction 17: Binding
Participants: KIT, STAT5B
Compartment: cytoplasm
PMID: 10358045

Reaction 18: Binding
Participants: KIT, CLTC
PMID: 9374546

Reaction 19: Binding
Participants: KIT, MAD2L1
Compartment: cytoplasm
PMID: 17038523

Reaction 20: Binding
Participants: RASA1, DOK1:KIT
Compartment: cytoplasm
Where:
  DOK1:KIT = complex of DOK1, KIT
PMID: 11071635

Reaction 21: Binding
Participants: KIT, HCK
Compartment: cytoplasm
PMID: 11071635

Reaction 22: Binding
Participants: CBL, GRB2
Compartment: cytoplasm
PMID: 8950973

Reaction 23: Binding
Participants: SOS1, GRB2
Compartment: cytoplasm
PMID: 8950973

Reaction 24: Binding
Participants: CRKL, CBL:KIT
Compartment: cytoplasm
Where:
  CBL:KIT = complex of CBL, KIT
PMID: 9092574

Reaction 25: Binding
Participants: DOK1, YES1
Compartment: cytoplasm
PMID: 11071635

Reaction 26: Binding
Participants: KIT, FYN
Compartment: cytoplasm
PMID: 9799234, 9038210

Reaction 27: Binding
Participants: KIT, PTPN11
Compartment: cytoplasm
PMID: 9528781

Reaction 28: Binding
Participants: AKT1, BAD
Compartment: cytoplasm
PMID: 9651683

Reaction 29: Binding
Participants: SOCS1, VAV1
PMID: 10022833

Reaction 30: Binding
Participants: EP300, MITF
Compartment: Nucleus
PMID: 9660747

Reaction 31: Binding
Participants: DOK1, SHC1
Compartment: cytoplasm
PMID: 11071635

Reaction 32: Binding
Participants: STAT1, STAT5B
PMID: 10358045

Reaction 33: Binding
Participants: KIT, STAP1
Compartment: cytoplasm
PMID: 10679268

Reaction 34: Binding
Participants: PLCG1, KIT
Compartment: cytoplasm
PMID: 11071635, 7520444

Reaction 35: Binding
Participants: DOK1:KIT, HCK
Compartment: cytoplasm
PMID: 11071635

Reaction 36: Binding
Participants: KIT, SOCS5
Compartment: cytoplasm
PMID: 14707129

Reaction 37: Binding
Participants: CRKL, PIK3R1:PIK3R2
Compartment: cytoplasm
PMID: 9092574

Reaction 38: Binding
Participants: DOK1, PLCG1
Compartment: cytoplasm
PMID: 11071635, 7536744

Reaction 39: Binding
Participants: KIT, FES
Compartment: cytoplasm
PMID: 19892014

Reaction 40: Binding
Participants: KIT, SOCS4
Compartment: cytoplasm
PMID: 14707129

Reaction 41: Binding
Participants: KIT, CBL:PIK3R2:CRKL
Compartment: cytoplasm
Where:
  CBL:PIK3R2:CRKL = complex of CBL, PIK3R2, CRKL
PMID: 9092574

Reaction 42: Binding
Participants: DOK1, SRC
Compartment: cytoplasm
PMID: 11071635

Reaction 43: Binding
Participants: WAS, WIPF1
PMID: 19643989

Reaction 44: Binding
Participants: SOS1, SHC1
Compartment: cytoplasm
PMID: 8950973

Reaction 45: Binding
Participants: KIT, SOCS1
Compartment: cytoplasm
PMID: 10022833, 14707129

Reaction 46: Binding
Participants: KIT, SH2B3
Compartment: cytoplasm
PMID: 14612394

Reaction 47: Binding
Participants: DOK1, FES
Compartment: cytoplasm
PMID: 11071635

Reaction 48: Binding
Participants: JAK2, KIT
Compartment: cytoplasm
PMID: 7527392, 8611693

Reaction 49: Binding
Participants: DOK1, PIK3R1:PIK3R2
Compartment: cytoplasm
PMID: 11071635

Reaction 50: Binding
Participants: KIT, PTPN6
Compartment: cytoplasm
PMID: 7684496, 9528781

Reaction 51: Binding
Participants: DOK1, HCK
Compartment: cytoplasm
PMID: 11071635

Reaction 52: Binding
Participants: CBL, PIK3R1:PIK3R2
Compartment: cytoplasm
PMID: 9092574

Reaction 53: Binding
Participants: MATK, KIT
Compartment: cytoplasm
PMID: 7536744, 9038210

Reaction 54: Binding
Participants: SHC1, GRB2
Compartment: cytoplasm
PMID: 8950973, 7505797

Reaction 55: Binding
Participants: KIT, PTPRU
Compartment: plasma membrane
PMID: 10397721

Reaction 56: Binding
Participants: DOK1, ABL1
Compartment: cytoplasm
PMID: 11071635

Reaction 57: Binding
Participants: DOK1:PIK3R1:PIK3R2, KIT
Compartment: cytoplasm
Where:
  DOK1:PIK3R1:PIK3R2 = complex of DOK1, PIK3R1, PIK3R2
PMID: 11071635

Reaction 58: Binding
Participants: GRB2:CBL, KIT
Compartment: cytoplasm
Where:
  GRB2:CBL = complex of GRB2, CBL
PMID: 17904548

Reaction 59: Binding
Participants: DOK1, KIT
Compartment: cytoplasm
PMID: 11825908

Reaction 60: Binding
Participants: RAF1, HRAS
Compartment: cytoplasm
PMID: 7523381, 15308671

Reaction 61: Binding
Participants: KIT, RASA1
Compartment: cytoplasm
PMID: 11071635

Reaction 62: Binding
Participants: KIT, GRB10
Compartment: cytoplasm
PMID: 11809791

Reaction 63: Binding
Participants: CBL, SHC1
Compartment: cytoplasm
PMID: 8950973

Reaction 64: Binding
Participants: KIT, TEC
Compartment: cytoplasm
PMID: 7526158

Reaction 65: Binding
Participants: KIT, KITLG
Compartment: extracellular region
PMID: 7680037

Reaction 66: Binding
Participants: DOK1, RASA1
Compartment: cytoplasm
PMID: 11071635

Reaction 67: Binding
Participants: PIK3R1, SRC
Compartment: cytoplasm
PMID: 17275257

Reaction 68: Binding
Participants: KIT, DOK1:PLCG1
Compartment: cytoplasm
Where:
  DOK1:PLCG1 = complex of DOK1, PLCG1
PMID: 11071635

Reaction 69: Binding
Participants: DOK1, INPP5D
Compartment: cytoplasm
PMID: 11071635

Reaction 70: Binding
Participants: PTPN11, GRB2
Compartment: cytoplasm
PMID: 7523381

Reaction 71: Binding
Participants: DOK1, CRKL
Compartment: cytoplasm
PMID: 11071635

Reaction 72: Binding
Participants: SPRED2, KIT
PMID: 12646235

Reaction 73: Binding
Participants: IL7R, KIT
Compartment: plasma membrane
PMID: 17554063

Reaction 74: Binding
Participants: MPDZ, KIT
PMID: 11018522

Reaction 75: Binding
Participants: PIK3R1, CRK
Compartment: cytoplasm
PMID: 12878163

Reaction 76: Binding
Participants: KIT, CBL:CBLB
Compartment: cytoplasm
Where:
  CBL:CBLB = complex of CBL, CBLB
PMID: 15315962

Reaction 77: Binding
Participants: DOK1:KIT, CRKL
Compartment: cytoplasm
PMID: 11071635

Reaction 78: Binding
Participants: PIK3R1, KIT
Compartment: cytoplasm
PMID: 17275257, 9092574, 12878163, 18725415, 7520444

Reaction 79: Binding
Participants: SH2B2, KIT
Compartment: cytoplasm
PMID: 12444928

Reaction 80: Binding
Participants: GRAP, KIT
Compartment: cytoplasm
PMID: 8647802

Reaction 81: Binding
Participants: EPOR, KIT
Compartment: plasma membrane
PMID: 7545788

Reaction 82: Binding
Participants: CBL, CRKL
Compartment: cytoplasm
PMID: 9092574

Reaction 83: Binding
Participants: GAB2, PTPN11
Compartment: cytoplasm
PMID: 18725415

Reaction 84: Binding
Participants: INPP5D, KIT
Compartment: plasma membrane
PMID: 11071635

Reaction 85: Binding
Participants: CSF2RB, KIT
Compartment: plasma membrane
PMID: 15308671

Reaction 86: Binding
Participants: CRKL, KIT
Compartment: cytoplasm
PMID: 9092574

Reaction 87: Binding
Participants: KIT, CRK
Compartment: cytoplasm
PMID: 12878163

Reaction 88: Binding
Participants: FGR, DOK1
Compartment: plasma membrane
PMID: 11071635

Reaction 89: Binding
Participants: DOK1:INPP5D, KIT
Compartment: cytoplasm
Where:
  DOK1:INPP5D = complex of DOK1, INPP5D
PMID: 11071635

Reaction 90: Binding
Participants: BTK, KIT
Compartment: cytoplasm
PMID: 15007095

Reaction 91: Binding
Participants: LYN, DOK1
Compartment: cytoplasm
PMID: 11071635

Reaction 92: Binding
Participants: DOK1:YES1, KIT
Compartment: cytoplasm
Where:
  DOK1:YES1 = complex of DOK1, YES1
PMID: 11071635

Reaction 93: Binding
Participants: KIT, LYN:DOK1:TEC
Compartment: cytoplasm
Where:
  LYN:DOK1:TEC = complex of LYN, DOK1, TEC
PMID: 11071635, 11825908

Reaction 94: Binding
Participants: STAT1, KIT
Compartment: cytoplasm
PMID: 9355737, 10358045

Reaction 95: Binding
Participants: SHC1:KIT, TEC
Compartment: cytoplasm
Where:
  SHC1:KIT = complex of SHC1, KIT
PMID: 11825908

Reaction 96: Binding
Participants: SRC, KIT
Compartment: cytoplasm
PMID: 10523831, 7520444

Reaction 97: Binding
Participants: CBL, KIT
Compartment: cytoplasm
PMID: 8950973

Reaction 98: Binding
Participants: GRB7, KIT
Compartment: cytoplasm
PMID: 10377264

Reaction 99: Binding
Participants: KIT, STAT5A
Compartment: cytoplasm
PMID: 10358045

Reaction 100: Binding
Participants: LYN, DOK1:TEC
Compartment: cytoplasm
Where:
  DOK1:TEC = complex of DOK1, TEC
PMID: 11071635

Reaction 101: Binding
Participants: GRB10, AKT1
Compartment: cytoplasm
PMID: 11809791

Reaction 102: Phosphorylation
Reaction: DOK1 → DOK1 {phosphorylated}
Compartment: cytoplasm
Catalysed by: TEC
PMID: 11071635, 11825908

Reaction 103: Phosphorylation
Reaction: BTK → BTK {O4'-phospho-tyrosine at 223}
Compartment: cytoplasm

Reaction 104: Phosphorylation
Reaction: VAV1 → VAV1 {phosphorylated}
Compartment: cytoplasm
Catalysed by: KIT
PMID: 10022833

Reaction 105: Phosphorylation
Reaction: RPS6 → RPS6 {O-phospho-serine at 236, O-phospho-serine at 235}
Compartment: cytoplasm

Reaction 106: Phosphorylation
Reaction: LAT → LAT {O4'-phospho-tyrosine at 200}
Compartment: cytoplasm

Reaction 107: Phosphorylation
Reaction: KIT → KIT {O4'-phospho-tyrosine at 936, O4'-phospho-tyrosine at 703}
Compartment: cytoplasm
Catalysed by: KIT
PMID: 7509796, 10377264

Reaction 108: Phosphorylation
Reaction: KIT → KIT {phosphorylated}
Compartment: cytoplasm
Catalysed by: PRKCB1
PMID: 7693453

Reaction 109: Phosphorylation
Reaction: KIT → KIT {phosphorylated}
Compartment: cytoplasm
Catalysed by: LYN
PMID: 11825908

Reaction 110: Phosphorylation
Reaction: PAK1 → PAK1 {phosphorylated}
Compartment: cytoplasm

Reaction 111: Phosphorylation
Reaction: VAV1 → VAV1 {phosphorylated}
Compartment: cytoplasm

Reaction 112: Phosphorylation
Reaction: RPS6KB1 → RPS6KB1 {O-phospho-threonine at 390}
Compartment: cytoplasm

Reaction 113: Phosphorylation
Reaction: FES → FES {phosphorylated}
Compartment: cytoplasm
Catalysed by: FYN
PMID: 19892014

Reaction 114: Phosphorylation
Reaction: CBL → CBL {phosphorylated}
Compartment: cytoplasm

Reaction 115: Ubiquitination
Reaction: KIT → KIT {ubiquitinated lysine}
Compartment: cytoplasm

Reaction 116: Phosphorylation
Reaction: SHC1 → SHC1 {phosphorylated}
Compartment: cytoplasm

Reaction 117: Phosphorylation
Reaction: JAK2 → JAK2 {phosphorylated}
Compartment: cytoplasm

Reaction 118: Phosphorylation
Reaction: PTPRU → PTPRU {phosphorylated}
Compartment: plasma membrane

Reaction 119: Phosphorylation
Reaction: BAD → BAD {O-phospho-serine at 136}
Compartment: cytoplasm
Catalysed by: AKT1
PMID: 9651683

Reaction 120: Phosphorylation
Reaction: YES1 → YES1 {phosphorylated}
Compartment: cytoplasm

Reaction 121: Phosphorylation
Reaction: GAB2 → GAB2 {O4'-phospho-tyrosine at 453}
Compartment: cytoplasm

Reaction 122: Phosphorylation
Reaction: FER → FER {phosphorylated}
Compartment: cytoplasm

Reaction 123: Phosphorylation
Reaction: GYS1 → GYS1 {O-phospho-serine at 641}
Compartment: cytoplasm

Reaction 124: Phosphorylation
Reaction: DOK1 → DOK1 {phosphorylated}
Compartment: cytoplasm

Reaction 125: Phosphorylation
Reaction: MITF → MITF {O-phospho-serine at 409}
Catalysed by: RPS6KA1
PMID: 10673502

Reaction 126: Phosphorylation
Reaction: SPRED1 → SPRED1 {phosphorylated}
Compartment: cytoplasm
Catalysed by: KIT
PMID: 12646235

Reaction 127: Phosphorylation
Reaction: GSK3A → GSK3A {phosphorylated}
Compartment: cytoplasm
Catalysed by: AKT1
PMID: 15542837

Reaction 128: Phosphorylation
Reaction: RELA → RELA {O-phospho-serine at 536}

Reaction 129: Phosphorylation
Reaction: MAP2K1 → MAP2K1 {O-phospho-serine at 218, O-phospho-serine at 222}
Compartment: cytoplasm

Reaction 130: Phosphorylation
Reaction: CRK → CRK {phosphorylated}
Compartment: cytoplasm

Reaction 131: Phosphorylation
Reaction: NFATC2 → NFATC2 {O-phospho-serine at 53}

Reaction 132: Phosphorylation
Reaction: PTPN11 → PTPN11 {phosphorylated}
Compartment: cytoplasm

Reaction 133: Phosphorylation
Reaction: RAF1 → RAF1 {phosphorylated}
Compartment: cytoplasm

Reaction 134: Phosphorylation
Reaction: TEC → TEC {phosphorylated}
Compartment: cytoplasm

Reaction 135: Phosphorylation
Reaction: MAPK8 → MAPK8 {O4'-phospho-tyrosine at 185, O-phospho-threonine at 183}
Compartment: cytoplasm

Reaction 136: Phosphorylation
Reaction: DOK1 → DOK1 {phosphorylated}
Compartment: cytoplasm
Catalysed by: LYN
PMID: 11071635, 11825908

Reaction 137: Phosphorylation
Reaction: PIK3R1 → PIK3R1 {phosphorylated}
Compartment: cytoplasm
Catalysed by: KIT
PMID: 15308671, 7520444

Reaction 138: Phosphorylation
Reaction: KIT → KIT {O4'-phospho-tyrosine at 823, O4'-phospho-tyrosine at 721, O4'-phospho-tyrosine at 703, O4'-phospho-tyrosine at 730}
Compartment: cytoplasm

Reaction 139: Phosphorylation
Reaction: AKT1 → AKT1 {O-phospho-threonine at 308, O-phospho-serine at 473}
Compartment: cytoplasm

Reaction 140: Phosphorylation
Reaction: STAT5B → STAT5B {phosphorylated}
Compartment: cytoplasm
Catalysed by: KIT
PMID: 10358045

Reaction 141: Phosphorylation
Reaction: LYN → LYN {O4'-phospho-tyrosine at 417}
Compartment: cytoplasm

Reaction 142: Phosphorylation
Reaction: PIK3R2 → PIK3R2 {phosphorylated}
Compartment: cytoplasm
Catalysed by: KIT
PMID: 15308671, 7520444

Reaction 143: Phosphorylation
Reaction: JAK3 → JAK3 {phosphorylated}
Compartment: cytoplasm

Reaction 144: Phosphorylation
Reaction: STAT5A → STAT5A {O4'-phospho-tyrosine at 694}
Compartment: cytoplasm

Reaction 145: Phosphorylation
Reaction: MAPK3 → MAPK3 {O4'-phospho-tyrosine at 204, O-phospho-threonine at 202}
Compartment: cytoplasm

Reaction 146: Phosphorylation
Reaction: MITF → MITF {O-phospho-serine at 73}
Compartment: Nucleus
Catalysed by: MAPK1
PMID: 10673502, 9440696

Reaction 147: Phosphorylation
Reaction: WAS → WAS {phosphorylated}
Compartment: cytoplasm

Reaction 148: Phosphorylation
Reaction: GSK3B → GSK3B {O-phospho-serine at 9, O4'-phospho-tyrosine at 216}

Reaction 149: Phosphorylation
Reaction: ATF2 → ATF2 {O-phospho-threonine at 71}
Compartment: cytoplasm

Reaction 150: Phosphorylation
Reaction: STAT1 → STAT1 {phosphorylated}
Compartment: cytoplasm
Catalysed by: KIT
PMID: 9355737

Reaction 151: Phosphorylation
Reaction: MTOR → MTOR {O-phospho-serine at 2448}
Compartment: cytoplasm

Reaction 152: Phosphorylation
Reaction: LYN → LYN {phosphorylated}
Compartment: cytoplasm
Catalysed by: LYN
PMID: 9341198

Reaction 153: Phosphorylation
Reaction: PLCG1 → PLCG1 {phosphorylated}
Compartment: cytoplasm

Reaction 154: Phosphorylation
Reaction: KIT → KIT {O-phospho-serine at 741, O-phospho-serine at 746}
Compartment: cytoplasm
Catalysed by: PRKCA
PMID: 7693453, 7539802

Reaction 155: Phosphorylation
Reaction: PLCG1 → PLCG1 {O4'-phospho-tyrosine at 783}
Compartment: cytoplasm

Reaction 156: Phosphorylation
Reaction: WIPF1 → WIPF1 {phosphorylated}
Compartment: cytoplasm

Reaction 157: Phosphorylation
Reaction: CBLB → CBLB {phosphorylated}
Compartment: cytoplasm

Reaction 158: Phosphorylation
Reaction: ELK1 → ELK1 {phosphorylated}
Catalysed by: MAPK3
PMID: 15542837

Reaction 159: Phosphorylation
Reaction: MAP2K2 → MAP2K2 {O-phospho-serine at 226, O-phospho-serine at 222}
Compartment: cytoplasm

Reaction 160: Phosphorylation
Reaction: MAPK1 → MAPK1 {phosphorylated}
Compartment: cytoplasm

Reaction 161: Phosphorylation
Reaction: SRC → SRC {O4'-phospho-tyrosine at 419, O4'-phospho-tyrosine at 530}
Compartment: cytoplasm

Reaction 162: Phosphorylation
Reaction: JUN → JUN {O-phospho-serine at 73}

Reaction 163: Phosphorylation
Reaction: ACTR2 → ACTR2 {phosphorylated}

Reaction 164: Phosphorylation
Reaction: MAPK14 → MAPK14 {O4'-phospho-tyrosine at 182, O-phospho-threonine at 180}
Compartment: cytoplasm

Reaction 165: Phosphorylation
Reaction: EIF4EBP1 → EIF4EBP1 {O-phospho-threonine at 37, O-phospho-threonine at 46}
Compartment: cytoplasm

Reaction 166: Phosphorylation
Reaction: STAT3 → STAT3 {phosphorylated}
Compartment: cytoplasm

Reaction 167: Phosphorylation
Reaction: STAT5A → STAT5A {phosphorylated}
Compartment: cytoplasm
Catalysed by: KIT
PMID: 10358045

Reaction 168: Phosphorylation
Reaction: ELK1 → ELK1 {phosphorylated}
Catalysed by: MAPK1
PMID: 15542837

Reaction 169: Phosphorylation
Reaction: SPRED2 → SPRED2 {phosphorylated}
Compartment: cytoplasm
Catalysed by: KIT
PMID: 12646235

Reaction 170: Phosphorylation
Reaction: KIT → KIT {O4'-phospho-tyrosine at 900}
Compartment: cytoplasm
Catalysed by: SRC
PMID: 12878163

Reaction 171: Phosphorylation
Reaction: STAT1 → STAT1 {O4'-phospho-tyrosine at 701}
Compartment: cytoplasm

Reaction 172: Phosphorylation
Reaction: MAPK1 → MAPK1 {O-phospho-serine at 202, O4'-phospho-tyrosine at 205}
Compartment: cytoplasm

Members (90): ABL1, ACTR2, AKT1, ATF2, BAD, BTK, CBL, CBLB, CLTC, CRK, CRKL, CSF2RB, DOK1, EIF4EBP1, ELK1, EP300, EPOR, FER, FES, FGR, FYN, GAB2, GRAP, GRB10, GRB2, GRB7, GSK3A, GSK3B, GYS1, HCK, HRAS, IL7R, INPP5D, JAK2, JAK3, JUN, KIT, KITLG, LAT, LYN, MAD2L1, MAP2K1, MAP2K2, MAPK1, MAPK14, MAPK3, MAPK8, MATK, MITF, MPDZ, MTOR, NFATC2, PAK1, PIK3CA, PIK3R1, PIK3R2, PLCG1, PRKCA, PRKCB, PTPN11, PTPN6, PTPRU, RAF1, RASA1, RELA, RPS6, RPS6KA1, RPS6KB1, SH2B2, SH2B3, SH3KBP1, SHC1, SOCS1, SOCS4, SOCS5, SOCS6, SOS1, SPRED1, SPRED2, SRC, STAT1, STAT3, STAT5A, STAT5B, TEC, TNFRSF10A, VAV1, WAS, WIPF1, YES1
Mus musculus genes: STAP1

Pathway: KitReceptor
NetPath / Institute of Bioinformatics